Regulon: Zur regulon
Organism: Oceanobacillus iheyensis HTE831
Source: RegPrecise 3
Regulator type: Transcription factor
Regulation mode: repressor
Size: 10 genes in 5 operons
Method: comparative genomics reconstruction; positions are relative to the first gene's start codon
Biological process: Zinc homeostasis
Effector: Zinc ion, (Zn2+)
Regulator family: FUR
Regulator locus tag: OB2398
Regulog: Zur - Bacillales

Regulated operons:
Operon zinT
  Sites: TAAATCGTAACCATTACGAATCG at -57 (score 6.2); CGAATCGTAATCATTACGATTAC at -41 (score 6)
  zinT (OB1278): candidate zinc-binding lipoprotein
Operon yciC
  Site: TTAATCGTAATGATTACGTTTTT at -82 (score 6.3)
  yciC (OB3429): Putative metal chaperone, involved in Zn homeostasis, GTPase of COG0523 family
Operon rpsN2-OB3431-yciC
  Site: TTAATCGTAATCGTTACGATGTA at -247 (score 6)
  rpsN2 (OB3432): 30S ribosomal protein S14
  OB3431: hypothetical protein
  yciC (OB3430): Putative metal chaperone, involved in Zn homeostasis, GTPase of COG0523 family
Operon OB3434-OB3433
  Sites: TTATTCGTAATGATTACGGATAT at -55 (score 5); TAAATCGTAATGATTACGTTTTG at -40 (score 6.9)
  OB3434: Hypothetical protein
  OB3433: Putative metal chaperone, involved in Zn homeostasis, GTPase of COG0523 family
Operon znuC-znuB-zur
  Sites: TAATTCGTAACGATTCCTATTTA at -297 (score 6); CATTTCATAATCATTACGCTATT at -274 (score 5.1)
  znuC (OB2396): Zinc ABC transporter, ATP-binding protein ZnuC
  znuB (OB2397): Zinc ABC transporter, inner membrane permease protein ZnuB
  zur (OB2398): Zinc homeostasis transcriptional regulator Zur, Fur family
